One subsystem of Bordbar2011_TissueSpecific-Hepatocyte_MetabolicNetwork (BioModels MODEL1111070001), a genome-scale metabolic model of Homo sapiens: 1 reaction and 1 gene.

reaction | equation | compartment | EC | gene rule | PMID
glutathione synthase, reversible | ATP + gamma-L-Glutamyl-L-cysteine + Glycine <=> ADP + Reduced glutathione + H+ + Phosphate | cytoplasm | - | NM_000178.2 | -

Subsystem: Glutathione Metabolism